Dizocilpine Maleate
Meriones unguiculatus, Comparative Toxicogenomics Database, MeSH D016291

Effects on cell and tissue processes:
- [Dizocilpine Maleate co-treated with Nicardipine] results in decreased cell death, in CA1 Region, Hippocampal, Neurons (PMID 1731424)
- Dizocilpine Maleate results in decreased cell death, in CA1 Region, Hippocampal, Neurons (PMID 1731424)
